Complement-5-alpha (cpd26749) in ModelSEED biochemistry

Synonyms: a complement 5 alpha chain

MetaCyc Complement-5-alpha

Formed in:
- H2O + Complement-C5-precursor <=> Complement-5-alpha + Peptides-holder (rxn45813)
Consumed in:
- Complement-5-alpha <=> Complement-5-alpha-prime + MONOMER-12980 (rxn18095, EC 3.4.21.43)
- H2O + Complement-5-alpha <=> Complement-5-alpha-prime + MONOMER-12980 (rxn41393, EC 3.4.21.43, 3.4.21.47)